Enzyme: anthraniloyl-CoA anthraniloyltransferase
EC 2.3.1.262
Class: Transferases > Acyltransferases > Transferring groups other than aminoacyl groups
Systematic name: anthraniloyl-CoA:malonyl-CoA anthraniloyltransferase
Also called: pqsD (gene name)

## Reaction
- anthraniloyl-CoA + malonyl-CoA = (2-aminobenzoyl)acetyl-CoA + CoA + CO2 (overall reaction)
- (1a) anthraniloyl-CoA + L-cysteinyl-[PqsD protein] = S-anthraniloyl-L-cysteinyl-[PqsD protein] + CoA
- (1b) S-anthraniloyl-L-cysteinyl-[PqsD protein] + malonyl-CoA = (2-aminobenzoyl)acetyl-CoA + CO2 + L-cysteinyl-[PqsD protein]

## Reactions in KEGG
- Anthraniloyl-CoA + Malonyl-CoA <=> (2-Aminobenzoyl)acetyl-CoA + CoA + CO2 (R11588)
- Anthraniloyl-CoA + L-Cysteinyl-protein <=> S-Anthraniloyl-L-cysteinyl-protein + CoA (R11586)
- S-Anthraniloyl-L-cysteinyl-protein + Malonyl-CoA <=> (2-Aminobenzoyl)acetyl-CoA + CO2 + S-Anthraniloyl-L-cysteinyl-protein (R11587)

## Substrates
- anthraniloyl-CoA; malonyl-CoA; L-cysteinyl-[PqsD protein]; S-anthraniloyl-L-cysteinyl-[PqsD protein]

## Products
- (2-aminobenzoyl)acetyl-CoA; CoA; CO2; S-anthraniloyl-L-cysteinyl-[PqsD protein]; L-cysteinyl-[PqsD protein]

## Pathways
- Phenazine biosynthesis (map00405)
- Biosynthesis of secondary metabolites (map01110)

## Comment
- The enzyme, characterized from the bacterium Pseudomonas aeruginosa, participates in the synthesis of the secondary metabolites 2-heptyl-3-hydroxy-4(1H)-quinolone and 4-hydroxy-2(1H)-quinolone. The enzyme transfers an anthraniloyl group from anthraniloyl-CoA to an internal L-cysteine residue, followed by its transfer to malonyl-CoA to produce a short-lived product that can cyclize spontaneously to form 4-hydroxy-2(1H)-quinolone. However, when EC 3.1.2.32, 2-aminobenzoylacetyl-CoA thioesterase, is present, it removes the CoA moiety from the product, forming the stable (2-aminobenzoyl)acetate.

## Orthologs
- anthraniloyl-CoA anthraniloyltransferase (pqsD, K18003)

## History
- EC 2.3.1.262 created 2017

## References
- Bera AK et al. Structure of PqsD, a Pseudomonas quinolone signal biosynthetic enzyme, in complex with anthranilate. Biochemistry 48:8644-55 (2009) PMID:19694421
- Dulcey CE et al. The end of an old hypothesis: the pseudomonas signaling molecules 4-hydroxy-2-alkylquinolines derive from fatty acids, not 3-ketofatty acids. Chem Biol 20:1481-91 (2013) PMID:24239007
- Drees SL and Fetzner S. PqsE of Pseudomonas aeruginosa Acts as Pathway-Specific Thioesterase in the Biosynthesis of Alkylquinolone Signaling Molecules. Chem Biol 22:611-8 (2015) PMID:25960261
